Organism: Homo sapiens

Components:
1. magnesium(2+) (CHEBI:18420), 4 copies
2. iron(3+) (CHEBI:29034), 4 copies
3. RRM1 (Ribonucleoside-diphosphate reductase large subunit, UniProt P23921)
4. RRM2 (Ribonucleoside-diphosphate reductase subunit M2, UniProt P31350)

Antagonists: dATP (CHEBI:16284)
Disease: Up-regulated in many cancers [EFO:0000311]
EC: 1.17.4.1
Rhea reactions: RHEA:23252
Reactome: R-HSA-73640
PDB structures: 2WGH, 3HNC, 3HND, 3HNF, 4X3V, 2UW2, 3HNE, 3OLJ, 3VPM, 3VPN, 3VPO
Evidence: physical interaction evidence used in manual assertion (ECO:0000353); intact:EBI-6163053
References: PMID 24600515, PMID 18997010

Complex: Ribonucleoside-diphosphate reductase RR1 complex, RRM2 variant
Complex Portal accession: CPX-2194
Also called: Ribonucleotide diphosphate reductase RR1 complex; Class I ribonucleotide reductase complex; RNR complex; Class I RR complex

Catalyzes the reduction of ribonucleotides to the corresponding deoxyribonucleotides, an essential step in the de novo synthesis of monomeric precursors for DNA replication and repair, while reducing either glutaredoxin (P35754/Q9NS18) or thioredoxin (P10599). Supplies nucleotides for DNA replication during G1/S phase. The RRM1 subunit binds 2 Mg2+ ions and RRM2 contains a ferric iron-tyrosyl free radical center. The enzyme is allosterically regulated: stimulated by ATP and inhibited by dATP binding to the activity site on the RRM1 subunit. Possibly suppressed by DNA damage which primarily activates related RRM1-RRM2B complex (CPX-369) during G0/G1 and G2/M transitions. Appears to compensate for missing RRM2B (Q7LG56) subunit.

Properties: Most likely heterotetramer composed of two homodimers (2:2). At physiological dATP concentrations, RRM1 forms inactive hexamers. RRM2 Lys-95, Phe-83 and Phe-101 are critical residues for activity and binding and Phe-80 and Arg-264 are critical for activity only. The RRM2 dimer has higher catalytic activity and iron binding capacity than the RRM2B dimer.

Gene Ontology: ribonucleoside-diphosphate reductase complex (GO:0005971); ribonucleoside diphosphate metabolic process (GO:0009185); positive regulation of G1/S transition of mitotic cell cycle (GO:1900087); cytosol (GO:0005829); magnesium ion binding (GO:0000287); ferric iron binding (GO:0008199); ribonucleoside-diphosphate reductase activity, thioredoxin disulfide as acceptor (GO:0004748); ATP binding (GO:0005524); 2'-deoxyribonucleotide biosynthetic process (GO:0009265); ribonucleoside-diphosphate reductase, glutaredoxin disulfide as acceptor (GO:0036175)